Embramine H1-Antihistamine Action (SMP0062622, PW063577)

Organism: Homo sapiens
Category: Metabolite Pathway / Drug Action

Description
Embramine is an ethanolamine H1-antihistamine. H1-antihistamines interfere with the agonist action of histamine at the H1 receptor and are administered to attenuate inflammatory process in order to treat conditions such as allergic rhinitis, allergic conjunctivitis, and urticaria. Reducing the activity of the NF-κB immune response transcription factor through the phospholipase C and the phosphatidylinositol (PIP2) signalling pathways also decreases antigen presentation and the expression of pro-inflammatory cytokines, cell adhesion molecules, and chemotactic factors. Furthermore, lowering calcium ion concentration leads to increased mast cell stability which reduces further histamine release. First-generation antihistamines readily cross the blood-brain barrier and cause sedation and other adverse central nervous system (CNS) effects (e.g. nervousness and insomnia). Second-generation antihistamines are more selective for H1-receptors of the peripheral nervous system (PNS) and do not cross the blood-brain barrier. Consequently, these newer drugs elicit fewer adverse drug reactions.

Proteins
Gβ (GNB1, P62873); Protein kinase C beta type (PRKCB, P05771); Inositol 1,4,5-trisphosphate receptor type 1 (ITPR1, Q14643); Guanine nucleotide-binding protein G(q) subunit alpha (GNAQ, P50148); 1-phosphatidylinositol 4,5-bisphosphate phosphodiesterase beta-1 (PLCB1, Q9NQ66); Gγ (GNG2, P59768); Nuclear factor NF-kappa-B p105 subunit (NFKB1, P19838); Histamine H1 receptor (HRH1, P35367)

Metabolites
1,2-diacyl-sn-glycerol; Calcium; Embramine; Guanosine diphosphate; Guanosine triphosphate; Histamine; Inositol 1,4,5-trisphosphate; Water; phosphatidylinositol 4,5-bisphosphate

Reactions
1. Transport: Calcium [Endoplasmic Reticulum] => Calcium [Cytoplasm]; transporter: Inositol 1,4,5-trisphosphate receptor type 1 (ITPR1)
2. Histamine H1 receptor (Homo sapiens)_Gαq (Homo sapiens)_Guanosine diphosphate_Gβγ (Homo sapiens) (HRH1, GNAQ, GNB1, GNG2) => Histamine_Histamine H1 receptor (Homo sapiens) (HRH1) + Guanosine triphosphate_Gαq (Homo sapiens) (GNAQ) + Gβγ (GNB1, GNG2); in Cell Membrane
3. Water + phosphatidylinositol 4,5-bisphosphate => 1,2-diacyl-sn-glycerol + Inositol 1,4,5-trisphosphate; catalysed by 1-phosphatidylinositol 4,5-bisphosphate phosphodiesterase beta-1 (PLCB1); in Cell Membrane

Regulation
[Guanosine triphosphate:Gαq] activates (+) Phospholipase C, beta 1
Histamine activates (+) [Histamine H1 receptor:Gαq:Guanosine diphosphate:Gβγ]
1,2-Diacyl-sn-glycerol activates (+) protein kinase C beta
Inositol 1,4,5-trisphosphate activates (+) Inositol 1,4,5-trisphosphate receptor type 1 (ITPR1)
protein kinase C beta activates (+) Nuclear factor NF-kappa-B p105 subunit (NFKB1)
Calcium activates (+) protein kinase C beta
Embramine inhibits (-) [Histamine:Histamine H1 receptor]

Linked pathways
Mast Cells Release Histamine via Histamine

References
PMID 22035879, PMID 7913608, PMID 2174351, PMID 7680815, PMID 11118617, PMID 10760467, PMID 9628581, PMID 27108799, PMID 3095147, PMID 16710414, PMID 10833460, PMID 17974005